# Lexithromycin (USAN/INN)
KEGG drug D04725

Properties:
Formula: C38H70N2O13
Exact mass: 762.4878
Mol weight: 762.97

Efficacy:
Antibacterial

Class:
Antibacterial
DG01551  Macrolide antibiotic
DG01874  14-membered ring macrolide antibiotic

Classification:
Drug groups > Antibacterial > DG01551  Macrolide antibiotic > DG01874  14-membered ring macrolide antibiotic
Antimicrobials > Antibacterials > Protein biosynthesis inhibitor > Macrolide

Cross-references:
CAS: 53066-26-5
PubChem: 47206549
LigandBox: D04725
J-GLOBAL: J378.049J
